# phenylpyruvate C3-methyltransferase
EC 2.1.1.281
Class: Transferases > Transferring one-carbon groups > Methyltransferases
Systematic name: S-adenosyl-L-methionine:2-oxo-3-phenylpropanoate C3-methyltransferase
Also called: phenylpyruvate Cbeta-methyltransferase; phenylpyruvate methyltransferase; mppJ (gene name)

[Reaction]
S-adenosyl-L-methionine + 3-phenylpyruvate = S-adenosyl-L-homocysteine + (3S)-2-oxo-3-phenylbutanoate

[Reactions in KEGG]
S-Adenosyl-L-methionine + Phenylpyruvate <=> S-Adenosyl-L-homocysteine + (3S)-2-Oxo-3-phenylbutanoate (R10431)

[Substrates]
S-adenosyl-L-methionine; 3-phenylpyruvate

[Products]
S-adenosyl-L-homocysteine; (3S)-2-oxo-3-phenylbutanoate

[Comment]
The enzyme from the bacterium Streptomyces hygroscopicus NRRL3085 is involved in synthesis of the nonproteinogenic amino acid (2S,3S)-beta-methyl-phenylalanine, a building block of the antibiotic mannopeptimycin.

[Orthologs]
phenylpyruvate C(3)-methyltransferase (mppJ, K21457)

[History]
EC 2.1.1.281 created 2013

[References]
Huang YT et al. In vitro characterization of enzymes involved in the synthesis of nonproteinogenic residue (2S,3S)-beta-methylphenylalanine in glycopeptide antibiotic mannopeptimycin. Chembiochem 10:2480-7 (2009) PMID:19731276
